Organism: Homo sapiens

Steps in order:

Step 1. ACSM2B-like proteins transform ST to ST-CoA
Inputs: ST + ATP + CoA
Outputs: ST-CoA + AMP + PPi
Takes place in: mitochondrial matrix
Enzyme or catalyst: ACSM2B-like proteins, CoA-ligase activity
Salicylate (ST) and ATP react with coenzyme A to form salicylate-CoA (ST-CoA), AMP, and pyrophosphate in a reaction catalyzed by xenobiotic/medium-chain fatty acid:CoA ligase (Vessey et al. 2003).
Where:
  ST = salicylate
  CoA = coenzyme A(4-)
  ST-CoA = 2-hydroxybenzoyl-CoA
  ACSM2B-like proteins = any of ACSM2B, ACSM2A, ACSM4, ACSM5
Evidence (PubMed): 12616642, 5862532
Leads to: step 2

Step 2. Salicylate-CoA forms an amide bond with glycine
Inputs: Gly + ST-CoA
Outputs: SUA + CoA
Takes place in: mitochondrial matrix
Enzyme or catalyst: GLYAT-like proteins, glycine N-benzoyltransferase activity (EC 2.3.1.71)
Salicylate-CoA (ST-CoA) and glycine react to form salicyluric acid and coenzyme A (Mawal and Qureshi 1994).
Where:
  Gly = glycine zwitterion
  SUA = salicyluric acid
  GLYAT-like proteins = any of GLYAT, GLYATL2, GLYATL1, GLYATL3
Evidence (PubMed): 931988, 7802672
Leads on, in another pathway, to: Glycine conjugates translocates from mitochondrial matrix to cytosol

Members (8): ACSM2A, ACSM2B, ACSM4, ACSM5, GLYAT, GLYATL1, GLYATL2, GLYATL3

Pathway: Conjugation of salicylate with glycine
Reactome R-HSA-177128; GO: xenobiotic metabolic process (GO:0006805)

Part of: Conjugation of carboxylic acids

In the body, aspirin (acetylsalicylic acid) is hydrolyzed to salicylate (ST). ST can then be hydroxylated to yield gentisic acid, conjugated with glucuronate, or conjugated with glycine to yield molecules that are excreted by the kidneys. The third of these conjugation processes is annotated here. It is the major route of ST catabolism and accounts for 20–65% of the products (Hutt et al, 1986). The conjugation proceeds in two steps. First, ST and ATP react with coenzyme A to form salicylate-CoA (ST-CoA), AMP, and pyrophosphate in a reaction catalyzed by xenobiotic/medium-chain fatty acid:CoA ligase (Vessey et al. 2003). Second, ST-CoA and glycine react to form salicyluric acid and Coenzyme A (Mawal and Qureshi 1994).
Evidence (PubMed): 12616642, 3705620, 7802672